PRDX6 (peroxiredoxin 6)
Signalling relations curated in SPIKE. Organism: Homo sapiens.

- Member of: Peroxiredoxins (family)
- Upstream: PSIP1 activates (+) PRDX6 by transcription regulation [Fatma 2001, PMID 11677226]
- Interacts with: H2AX (IP) [PMID 20000738]